Relations of Homo sapiens AKR1C8 in Comparative Toxicogenomics Database, through Pathway Commons

AKR1C8 is affected by N,N-diethyl-m-toluamide [PMID 28991164]; S-(1,2-dichlorovinyl)-L-cysteine [PMID 35811015]; benzo[a]pyrene [PMID 27901495]; beta-naphthoflavone [PMID 32151702]; fipronil [PMID 28991164]; lipopolysaccharide [PMID 35811015]; perfluorooctane-1-sulfonic acid [PMID 27153767].